Phospholipid Ethers
Rattus norvegicus, Comparative Toxicogenomics Database, MeSH D010742

Effects on cell and tissue processes:
- [Valproic Acid results in decreased ether lipid biosynthetic process] which results in decreased abundance of Phospholipid Ethers, in Liver (PMID 29877216)
- [Valproic Acid results in decreased ether lipid biosynthetic process] which results in decreased abundance of Phospholipid Ethers, in Plasma (PMID 29877216)
